iZ_1308: Biomass and maintenance functions
Organism: Escherichia coli O157:H7 str. EDL933
4 reactions and 2 genes.

1. E. coli biomass objective function (iJO1366) - WT - with 53.95 GAM estimate
   0.000223 10-Formyltetrahydrofolate [cytosol] + 0.000223 2-Demethylmenaquinol 8 [cytosol] + 2.5e-05 [2Fe-2S] iron-sulfur cluster [cytosol] + 0.000248 [4Fe-4S] iron-sulfur cluster [cytosol] + 0.000223 5-Methyltetrahydrofolate [cytosol] + 0.000279 Acetyl-CoA [cytosol] + 0.000223 Adenosylcobalamin [cytosol] + 0.499149 L-Alanine [cytosol] + 0.000223 S-Adenosyl-L-methionine [cytosol] + 0.28742 L-Arginine [cytosol] + 0.234232 L-Asparagine [cytosol] + 0.234232 L-Aspartate [cytosol] + 54.12 ATP [cytosol] + 0.000116 Bis-molybdopterin guanine dinucleotide [cytosol] + 2e-06 Biotin [cytosol] + 0.004952 Calcium [cytosol] + 0.000223 Chorismate [cytosol] + 0.004952 Chloride [cytosol] + 0.002944 Cardiolipin (tetrahexadecanoyl, n-C16:0) [periplasm] + 0.00229 Cardiolipin (tetrahexadec-9-enoyl, n-C16:1) [periplasm] + 0.00118 Cardiolipin (tetraoctadec-11-enoyl, n-C18:1) [periplasm] + 0.000168 CoA [cytosol] + 2.4e-05 Co2+ [cytosol] + 0.008151 Core oligosaccharide lipid A [extracellular space] + 0.129799 CTP [cytosol] + 0.000674 Copper [cytosol] + 0.088988 L-Cysteine [cytosol] + 0.024805 DATP [cytosol] + 0.025612 DCTP [cytosol] + 0.025612 DGTP [cytosol] + 0.024805 DTTP [cytosol] + 0.000223 Enterochelin [cytosol] + 0.000223 FAD [cytosol] + 0.006388 Fe2+ [cytosol] + 0.007428 Iron (Fe3+) [cytosol] + 0.255712 L-Glutamine [cytosol] + 0.255712 L-Glutamate [cytosol] + 0.595297 Glycine [cytosol] + 0.154187 Glycogen [cytosol] + 0.000223 Reduced glutathione [cytosol] + 0.209121 GTP [cytosol] + 48.7529 H2O [cytosol] + 0.000223 Heme O [cytosol] + 0.092056 L-Histidine [cytosol] + 0.282306 L-Isoleucine [cytosol] + 0.18569 Potassium [cytosol] + 0.437778 L-Leucine [cytosol] + 3e-06 Lipoate (protein bound) [cytosol] + 0.333448 L-Lysine [cytosol] + 3.1e-05 Malonyl CoA [cytosol] + 0.149336 L-Methionine [cytosol] + 0.008253 Magnesium [cytosol] + 0.000223 5,10-Methylenetetrahydrofolate [cytosol] + 0.000658 Manganese [cytosol] + 7e-06 Molybdate [cytosol] + 7e-06 Molybdopterin cytosine dinucleotide [cytosol] + 7e-06 Molybdopterin guanine dinucleotide [cytosol] + 0.000223 Menaquinol 8 [cytosol] + 0.001345 Two linked disacharide tripeptide murein units (uncrosslinked, middle of chain) [periplasm] + 0.000605 Two disacharide linked murein units, tripeptide crosslinked tetrapeptide (A2pm->D-ala) (middle of chain) [periplasm] + 0.005381 Two linked disacharide tetrapeptide murein units (uncrosslinked, middle of chain) [periplasm] + 0.005448 Two disacharide linked murein units, tetrapeptide corsslinked tetrapeptide (A2pm->D-ala) (middle of chain) [periplasm] + 0.000673 Three disacharide linked murein units (tetrapeptide crosslinked tetrapeptide (A2pm->D-ala) & tetrapeptide corsslinked tetrapeptide (A2pm->D-ala)) (middle of chain) [periplasm] + 0.001787 NAD+ [cytosol] + 4.5e-05 NADH [cytosol] + 0.000112 NADP+ [cytosol] + 0.000335 NADPH [cytosol] + 0.012379 Ammonium [cytosol] + 0.000307 Nickel [cytosol] + 0.012366 Phosphatidylethanolamine (dihexadecanoyl, n-C16:0) [cytosol] + 0.031798 Phosphatidylethanolamine (dihexadecanoyl, n-C16:0) [periplasm] + 0.009618 Phosphatidylethanolamine (dihexadec-9enoyl, n-C16:1) [cytosol] + 0.024732 Phosphatidylethanolamine (dihexadec-9enoyl, n-C16:1) [periplasm] + 0.004957 Phosphatidylethanolamine (dioctadec-11-enoyl, n-C18:1) [cytosol] + 0.012747 Phosphatidylethanolamine (dioctadec-11-enoyl, n-C18:1) [periplasm] + 0.005707 Phosphatidylglycerol (dihexadecanoyl, n-C16:0) [cytosol] + 0.004892 Phosphatidylglycerol (dihexadecanoyl, n-C16:0) [periplasm] + 0.004439 Phosphatidylglycerol (dihexadec-9-enoyl, n-C16:1) [cytosol] + 0.003805 Phosphatidylglycerol (dihexadec-9-enoyl, n-C16:1) [periplasm] + 0.002288 Phosphatidylglycerol (dioctadec-11-enoyl, n-C18:1) [cytosol] + 0.001961 Phosphatidylglycerol (dioctadec-11-enoyl, n-C18:1) [periplasm] + 0.180021 L-Phenylalanine [cytosol] + 0.000223 Protoheme [cytosol] + 0.214798 L-Proline [cytosol] + 0.03327 Putrescine [cytosol] + 0.000223 Pyridoxal 5'-phosphate [cytosol] + 0.000223 Ubiquinol-8 [cytosol] + 0.000223 Riboflavin [cytosol] + 0.209684 L-Serine [cytosol] + 0.000223 Siroheme [cytosol] + 0.004126 Sulfate [cytosol] + 0.006744 Spermidine [cytosol] + 9.8e-05 Succinyl-CoA [cytosol] + 0.000223 5,6,7,8-Tetrahydrofolate [cytosol] + 0.000223 Thiamine diphosphate [cytosol] + 0.246506 L-Threonine [cytosol] + 0.055234 L-Tryptophan [cytosol] + 0.133993 L-Tyrosine [cytosol] + 5.5e-05 Undecaprenyl diphosphate [cytosol] + 0.140101 UTP [cytosol] + 0.411184 L-Valine [cytosol] + 0.000324 Zinc [cytosol] => 53.95 ADP [cytosol] + 53.95 H+ [cytosol] + 53.9459 Phosphate [cytosol] + 0.749831 Diphosphate [cytosol]
   MetaNetX MNXR142680

2. E. coli biomass objective function (iJO1366) - core - with 53.95 GAM estimate
   0.000223 10-Formyltetrahydrofolate [cytosol] + 2.6e-05 [2Fe-2S] iron-sulfur cluster [cytosol] + 0.000223 2-Octaprenyl-6-hydroxyphenol [cytosol] + 0.00026 [4Fe-4S] iron-sulfur cluster [cytosol] + 0.513689 L-Alanine [cytosol] + 0.000223 S-Adenosyl-L-methionine [cytosol] + 0.295792 L-Arginine [cytosol] + 0.241055 L-Asparagine [cytosol] + 0.241055 L-Aspartate [cytosol] + 54.1248 ATP [cytosol] + 0.000122 Bis-molybdopterin guanine dinucleotide [cytosol] + 2e-06 Biotin [cytosol] + 0.005205 Calcium [cytosol] + 0.005205 Chloride [cytosol] + 0.000576 CoA [cytosol] + 2.5e-05 Co2+ [cytosol] + 0.133508 CTP [cytosol] + 0.000709 Copper [cytosol] + 0.09158 L-Cysteine [cytosol] + 0.026166 DATP [cytosol] + 0.027017 DCTP [cytosol] + 0.027017 DGTP [cytosol] + 0.026166 DTTP [cytosol] + 0.000223 FAD [cytosol] + 0.006715 Fe2+ [cytosol] + 0.007808 Iron (Fe3+) [cytosol] + 0.26316 L-Glutamine [cytosol] + 0.26316 L-Glutamate [cytosol] + 0.612638 Glycine [cytosol] + 0.215096 GTP [cytosol] + 48.6015 H2O [cytosol] + 0.094738 L-Histidine [cytosol] + 0.290529 L-Isoleucine [cytosol] + 0.195193 Potassium [cytosol] + 0.019456 KDO(2)-lipid IV(A) [extracellular space] + 0.450531 L-Leucine [cytosol] + 0.343161 L-Lysine [cytosol] + 0.153686 L-Methionine [cytosol] + 0.008675 Magnesium [cytosol] + 0.000223 5,10-Methylenetetrahydrofolate [cytosol] + 0.000691 Manganese [cytosol] + 7e-06 Molybdate [cytosol] + 0.013894 Two disacharide linked murein units, pentapeptide crosslinked tetrapeptide (A2pm->D-ala) (middle of chain) [periplasm] + 0.001831 NAD+ [cytosol] + 0.000447 NADP+ [cytosol] + 0.013013 Ammonium [cytosol] + 0.000323 Nickel [cytosol] + 0.017868 Phosphatidylethanolamine (dihexadecanoyl, n-C16:0) [cytosol] + 0.045946 Phosphatidylethanolamine (dihexadecanoyl, n-C16:0) [periplasm] + 0.054154 Phosphatidylethanolamine (dihexadec-9enoyl, n-C16:1) [cytosol] + 0.02106 Phosphatidylethanolamine (dihexadec-9enoyl, n-C16:1) [periplasm] + 0.185265 L-Phenylalanine [cytosol] + 0.000223 Protoheme [cytosol] + 0.221055 L-Proline [cytosol] + 0.000223 Pyridoxal 5'-phosphate [cytosol] + 0.000223 Riboflavin [cytosol] + 0.215792 L-Serine [cytosol] + 0.000223 Siroheme [cytosol] + 0.004338 Sulfate [cytosol] + 0.000223 5,6,7,8-Tetrahydrofolate [cytosol] + 0.000223 Thiamine diphosphate [cytosol] + 0.253687 L-Threonine [cytosol] + 0.056843 L-Tryptophan [cytosol] + 0.137896 L-Tyrosine [cytosol] + 5.5e-05 Undecaprenyl diphosphate [cytosol] + 0.144104 UTP [cytosol] + 0.423162 L-Valine [cytosol] + 0.000341 Zinc [cytosol] => 53.95 ADP [cytosol] + 53.95 H+ [cytosol] + 53.9457 Phosphate [cytosol] + 0.773903 Diphosphate [cytosol]
   MetaNetX MNXR142681

3. ATP maintenance requirement, EC 3.6.1.5, 3.6.3.34, 3.6.3.20, 3.6.3.53, 3.6.3.8, 3.6.3.32, 3.6.4.12, 3.6.3.48, 3.6.3.40, 3.6.3.9, 3.6.3.23, 3.6.3.22, 3.6.3.54, 3.6.3.1, 3.6.1.8, 3.6.3.29, 3.6.3.17, 3.6.3.50, 3.6.3.39, 3.6.3.19, 3.6.3.4, 3.6.3.35, 3.6.3.16, 3.6.4.4, 3.6.3.37, 3.6.4.8, 3.6.3.31, 3.6.3.6, 3.6.4.5, 3.6.3.52, 3.6.3.2, 3.6.3.14, 3.6.3.51, 3.6.3.25, 3.6.3.38, 3.6.3.33, 3.6.3.43, 3.6.4.10, 3.6.4.13, 3.6.3.3, 3.6.3.10, 3.6.3.24, 3.6.3.44, 3.6.3.15, 3.6.3.5, 3.6.1.3, 3.6.1.15, 3.6.4.2, 3.6.4.3, 3.6.3.42, 3.6.3.11, 3.6.3.28, 3.6.3.30, 3.6.4.1, 3.6.4.11, 3.6.3.47, 3.6.4.6, 3.6.3.36, 3.6.3.21, 3.6.3.12, 3.6.3.18, 3.6.3.26, 3.6.3.27, 3.6.3.7, 3.6.4.9, 3.6.4.7, 3.6.3.46, 3.6.3.41, 3.6.3.49
   ATP + H2O => ADP + H+ + Phosphate  (cytosol)
   Rhea 13066, 13065; KEGG R00086; MetaNetX MNXR96131

4. Nucleoside-triphosphatase (ATP), EC 3.6.1.5, 3.6.3.34, 3.6.3.20, 3.6.3.53, 3.6.3.8, 3.6.3.32, 3.6.4.12, 3.6.3.48, 3.6.3.40, 3.6.3.9, 3.6.3.23, 3.6.3.22, 3.6.3.54, 3.6.3.1, 3.6.1.8, 3.6.3.29, 3.6.3.17, 3.6.3.50, 3.6.3.39, 3.6.3.19, 3.6.3.4, 3.6.3.35, 3.6.3.16, 3.6.4.4, 3.6.3.37, 3.6.4.8, 3.6.3.31, 3.6.3.6, 3.6.4.5, 3.6.3.52, 3.6.3.2, 3.6.3.14, 3.6.3.51, 3.6.3.25, 3.6.3.38, 3.6.3.33, 3.6.3.43, 3.6.4.10, 3.6.4.13, 3.6.3.3, 3.6.3.10, 3.6.3.24, 3.6.3.44, 3.6.3.15, 3.6.3.5, 3.6.1.3, 3.6.1.15, 3.6.4.2, 3.6.4.3, 3.6.3.42, 3.6.3.11, 3.6.3.28, 3.6.3.30, 3.6.4.1, 3.6.4.11, 3.6.3.47, 3.6.4.6, 3.6.3.36, 3.6.3.21, 3.6.3.12, 3.6.3.18, 3.6.3.26, 3.6.3.27, 3.6.3.7, 3.6.4.9, 3.6.4.7, 3.6.3.46, 3.6.3.41, 3.6.3.49
   ATP + H2O => ADP + H+ + Phosphate  (cytosol)
   Genes: ybeW or yjeQ
   Rhea 13066, 13065; KEGG R00086; MetaNetX MNXR96131

Genes: ybeW, yjeQ